Candidate Homo sapiens genes, from OCR of the figure and alias matching: PAH, TRA, TERT, AN

Caption: The circles and rectangles in the network correspond to diseases and metabolic subpathways respectively. A disease and a subpathway are connected by an edge if the set of disease genes are statistically significantly enriched to the corresponding subpathway. Node size is proportional to the degree of the node. Nodes are colored according to their categories, which include 18 disease classes from the Genetic Association Database (GAD) for disease nodes and 11 subpathway classes from the Kyoto Encyclopedia of Genes and Genomes (KEGG) pathway database for metabolic subpathway nodes. Edges are colored according to the enrichment significance (P-values) of associations between diseases and subpathways.
Paper: The Implications of Relationships between Human Diseases and Metabolic Subpathways. Xia Li, et al. PLoS One. 2011;6(6):e21131. PMC3117879, F2
Pathway figure: Implications of Relationships between Human Diseases and Metabolic Subpathways
